TIMELESS (timeless circadian regulator)
Homo sapiens, CollecTRI2

Regulator class: candidate transcription cofactor
Content: signed links from curated resources and from text mining of abstracts (ExTRI2); counts in brackets are statements of an increase or a decrease

Activated targets (15):
- ACER2 (alkaline ceramidase 2): ExTRI2 (2 up, 0 down); PMID 33093451
- CD274 (CD274 molecule): ExTRI2 (4 up, 0 down); PMID 37340461
- CHEK1 (checkpoint kinase 1): ExTRI2 (3 up, 1 down); PMID 19996108, 21508667, 37144518, 17296725
- CHEK2 (checkpoint kinase 2): ExTRI2 (2 up, 0 down); PMID 19996108, 25405317
- CLOCK (clock circadian regulator): ExTRI2; PMID 9742131, 38053143
- EEF1A2 (eukaryotic translation elongation factor 1 alpha 2): ExTRI2; PMID 25405317
- EGFR (epidermal growth factor receptor): ExTRI2 (2 up, 0 down); PMID 37433364
- HK2 (hexokinase 2): ExTRI2; PMID 38178094
- LDHA (lactate dehydrogenase A): ExTRI2; PMID 38178094
- MYC (MYC proto-oncogene, bHLH transcription factor): ExTRI2 (2 up, 0 down); PMID 28464854
- PKM (pyruvate kinase M1/2): ExTRI2; PMID 38178094
- SIRT1 (sirtuin 1): ExTRI2; PMID 38178094
- SLC2A1 (solute carrier family 2 member 1): ExTRI2; PMID 38178094
- SPHK1 (sphingosine kinase 1): ExTRI2; PMID 37433364
- WNT8B (Wnt family member 8B): ExTRI2; PMID 38211843

Repressed targets (5):
- NR3C2 (nuclear receptor subfamily 3 group C member 2): ExTRI2 (2 up, 1 down); PMID 36099062
- PRKAB1 (protein kinase AMP-activated non-catalytic subunit beta 1): ExTRI2; PMID 37433364
- MMP9 (matrix metallopeptidase 9): ExTRI2 (0 up, 3 down); PMID 33430865
- TP53 (tumor protein p53): ExTRI2 (0 up, 2 down); PMID 30060357
- ZEB1 (zinc finger E-box binding homeobox 1): ExTRI2; PMID 35034102

Targets with no sign in the literature, given a positive sign by the database's default rules (2):
- MYH9 (myosin heavy chain 9): ExTRI2; PMID 33971927
- PARP1 (poly(ADP-ribose) polymerase 1): ExTRI2; PMID 26344098
